Causal activity model. Organism: Danio rerio.

1. activity of sim2 [mutant phenotype: PMID 35182808]
   is causally upstream of or within brain development [mutant phenotype: PMID 35182808]

Gene products: sim2

Model: Brain development enabled by sim2 Drer